A KEGG ortholog group

Name of this ortholog: Enterobacteriaceae phage adenine modification enzyme
KEGG ortholog K21527
Symbol: mom
EC: 2.3.1.-
